Pathway figure: DNA ADP-Ribosylation Stalls Replication and Is Reversed by RecF-Mediated Homologous Recombination and Nucleotide Excision Repair
Paper: DNA ADP-Ribosylation Stalls Replication and Is Reversed by RecF-Mediated Homologous Recombination and Nucleotide Excision Repair. Emeline Lawarée, et al. Cell Rep. 2020 Feb 4;30(5):1373-1384.e4. PMC7003065, F7

Caption: Model: EPEC DarT ADP-Ribosylates ssDNA and Stalls DNA Replication(A) DNA replication generates ssDNA loops, potential substrates for DarT.(B) Toxicity due to the presence of ADPr on ssDNA loops is unaffected by translesion polymerases and might lead to the generation of SSGs after DNA replication.(C) RecFOR binds both extremities of the SSG and facilitates RecA nucleoprotein formation on ssDNA. RecA polymerization induces the SOS response and catalyzes the strand migration of the ssDNA into the homologous dsDNA, resulting in the formation of two Holliday junctions that are stabilized by RuvAB.(D) Junctions are then resolved by RuvC or RecG, generating two dsDNA molecules, with one of them containing dsDNA ADPr.(E) NER pathway is recruited in a RecF-dependent manner to deal with the dsDNA ADPr, although BER might also contribute.
